mouse (part 2 of 2)
Organism: Homo sapiens
Source: PanglaoDB, flag

Members (4336):
- MDFI, MDK, MDN1, ME1, ME2, MECOM, MECP2, MEDAG, MEF2A, MEF2B, MEF2C, MEF2D, MEFV, MEG3, MEIG1, MEIS1, MEIS2, MEN1, MEOX1, MEOX2, MEP1A, MERTK, MESP1, MEST, MET, METRN, METRNL, METTL5, MEX3B, MFAP2, MFAP5, MFGE8, MFN2, MFNG, MFSD2A, MFSD2B, MFSD6, MGAT5, MGLL, MGMT, MGP, MGST1, MGST2, MHRT, MIA, MIAT, MIB1, MICAL2, MICAL3, MIER3
- MILR1, MIOX, MIR22HG, MITF, MKI67, MLANA, MLF1, MLH3, MLPH, MME, MMP11, MMP12, MMP13, MMP14, MMP2, MMP23B, MMP28, MMP3, MMP7, MMP8, MMP9, MMRN1, MMRN2, MNDA, MNX1, MOG, MOGAT2, MORN5, MOV10L1, MPL, MPO, MPP1, MPTX1, MPZ, MPZL1, MRC1, MRC2, MRGPRX1, MRGPRX2, MRO, MROH7, MRPL14, MRPS18C, MRPS35, MRTFB, MS4A1, MS4A2, MS4A3, MS4A4A, MS4A5
- MS4A7, MSH2, MSH5, MSI1, MSLN, MSMO1, MSR1, MSRB3, MSTN, MSX1, MT2A, MTF1, MTTP, MTUS2, MUC1, MUC13, MUC16, MUC17, MUC2, MUC20, MUC3A, MUC4, MUC5AC, MUC5B, MUCL1, MUSK, MUSTN1, MX1, MXRA8, MYADM, MYB, MYBPC1, MYBPC3, MYC, MYCBP, MYCN, MYCT1, MYD88, MYF5, MYF6, MYH1, MYH11, MYH14, MYH4, MYH6, MYH7, MYH7B, MYH8, MYL1, MYL11
- MYL2, MYL3, MYL4, MYL7, MYL9, MYLIP, MYLK, MYLK4, MYO16, MYO1A, MYO1B, MYO1C, MYO1D, MYO1E, MYO1F, MYO1G, MYO5A, MYOC, MYOD1, MYOG, MYOM1, MYOM2, MYOZ1, MYOZ2, MYRF, MZB1, Mgu, NAAA, NABP1, NACC1, NANOG, NANOS1, NAP1L1, NAPG, NAPSA, NARF, NAT1, NAT14, NBEA, NBR1, NCALD, NCAM1, NCAN, NCEH1, NCF1, NCOA2, NCOA4, NCOA5, NCOR2, NCR1
- NCS1, NDN, NDNF, NDRG1, NDST2, NDUFA4L2, NEB, NEBL, NECAB2, NECAB3, NEDD9, NEFH, NEFM, NEGR1, NEK6, NELL1, NEO1, NES, NEU4, NEUROD1, NEUROD4, NEUROD6, NEUROG1, NEUROG2, NEUROG3, NEXN, NF1, NF2, NFAT5, NFATC1, NFATC2, NFATC3, NFE2, NFE2L3, NFIB, NFIC, NFIL3, NFKB1, NFKB2, NFKBIZ, NGF, NGFR, NGRN, NHERF2, NHLH1, NHLH2, NIBAN2, NIBAN3, NICN1, NID1
- NID2, NINJ2, NIPAL4, NKAIN3, NKAIN4, NKD1, NKD2, NKG7, NKTR, NKX2-1, NKX2-2, NKX2-3, NKX2-5, NKX3-1, NKX6-1, NKX6-2, NLK, NLRP3, NLRP6, NMB, NMBR, NME4, NME9, NMT1, NMU, NNAT, NNMT, NNT, NOCT, NOD1, NOD2, NOG, NOS1, NOS2, NOS3, NOSTRIN, NOTCH1, NOTCH2, NOTCH3, NOTCH4, NOX4, NPC1, NPC1L1, NPFF, NPHS1, NPHS2, NPL, NPNT, NPPA, NPPB
- NPPC, NPR1, NPR3, NPSR1, NPTX2, NPTXR, NPY, NPY1R, NQO1, NR1D1, NR1H2, NR1H3, NR1H4, NR1I3, NR2E3, NR2F6, NR3C1, NR3C2, NR4A1, NR4A2, NR4A3, NR5A2, NR6A1, NREP, NRG1, NRG4, NRGN, NRIP3, NRL, NRN1, NRP1, NRP2, NRSN2, NRXN3, NSMCE3, NT5C3A, NT5E, NTN1, NTNG1, NTRK1, NTRK3, NTS, NTSR2, NUCB2, NUDT2, NUPR2, NUSAP1, NWD2, NXF3, NXN
- NXNL2, NXPH1, NXPH4, O08692, O09035, O35164, O35622, O35660, O35744, O35936, O55186, O70165, O70354, O88575, OAF, OAS3, OBSCN, OCIAD1, OCLN, ODF1, ODF2, OGDH, OGFOD1, OGN, OGT, OIT3, OLFM4, OLFML1, OLFML2A, OLFML2B, OLFML3, OLIG1, OLIG2, OLIG3, OLR1, OMG, OMP, ONECUT1, ONECUT2, OPALIN, OPRK1, OPRM1, OPRPN, OPTN, ORM1, ORMDL3, OSBP2, OSBPL5, OSBPL8, OSCAR
- OSCP1, OSGIN1, OSM, OSR1, OSR2, OST4, OTC, OTOGL, OTUB2, OTUD1, OTX1, OTX2, OXGR1, OXR1, OXTR, P00015, P00688, P01173, P01325, P01326, P01921, P02815, P04230, P04231, P04444, P04918, P04939, P05214, P05533, P06281, P06339, P06342, P06343, P06345, P06346, P08074, P08905, P09586, P0CW02, P0CW03, P12399, P12791, P13373, P13438, P13634, P14429, P14432, P14483, P15119, P16015
- P17897, P18468, P18469, P18761, P19473, P20693, P20826, P20937, P21300, P21447, P21812, P22272, P26954, P27784, P27811, P27812, P27814, P28651, P2RX4, P2RX5, P2RX7, P2RY1, P2RY10, P2RY12, P2RY13, P2RY14, P2RY6, P33267, P35175, P35230, P35461, P3H3, P43430, P45376, P48772, P4HA1, P4HTM, P51670, P52651, P54615, P58710, P61215, P62810, P62838, P70675, P86547, P97805, PABPN1, PACRG, PACSIN1
- PADI2, PADI4, PAH, PALLD, PALMD, PAMR1, PAN3, PAPSS2, PAQR5, PARD3B, PARD6G, PARM1, PARN, PARP1, PARP12, PARP14, PARVA, PARVB, PAWR, PAX2, PAX3, PAX4, PAX5, PAX6, PAX7, PBK, PBX1, PBX2, PBX3, PCBD1, PCBP3, PCDH12, PCDH15, PCDH7, PCF11, PCGF2, PCK1, PCLO, PCNA, PCOLCE2, PCP2, PCP4, PCP4L1, PCSK1, PCSK2, PCSK6, PCSK9, PDC, PDCD1, PDCD1LG2
- PDCL2, PDE10A, PDE1A, PDE1B, PDE1C, PDE2A, PDE3A, PDE3B, PDE4A, PDE4D, PDE4DIP, PDE5A, PDE6B, PDE6C, PDE6G, PDE8A, PDE9A, PDGFB, PDGFD, PDGFRA, PDGFRB, PDHA1, PDIA5, PDK1, PDK3, PDLIM1, PDLIM3, PDLIM5, PDP1, PDPN, PDX1, PDZD2, PDZD4, PDZK1, PDZK1IP1, PDZRN3, PECAM1, PEG3, PELI2, PEMT, PENK, PER3, PERP, PEX5L, PF4, PFAS, PFKFB2, PFKFB3, PFN1, PGAM1
- PGAM2, PGC, PGK2, PGLYRP1, PGR, PHACTR1, PHEX, PHF1, PHF13, PHF24, PHF7, PHGR1, PHLDA1, PHLDA2, PHOX2B, PI16, PIANP, PIAS1, PIEZO1, PIEZO2, PIGR, PIK3C2A, PIK3CA, PIKFYVE, PILRA, PIP, PIP4K2A, PIP4K2C, PIR, PIRT, PITX1, PITX2, PITX3, PIWIL1, PIWIL2, PIWIL4, PKD2, PKD2L1, PKHD1, PKHD1L1, PKIB, PKLR, PKN3, PKP1, PKP3, PKP4, PLA2G10, PLA2G1B, PLA2G2A, PLA2G4A
- PLA2G7, PLA2R1, PLAAT5, PLAC8, PLAT, PLAU, PLAUR, PLBD1, PLCB2, PLCB4, PLCD4, PLCE1, PLD1, PLD2, PLEC, PLEK, PLEKHA5, PLEKHG5, PLEKHH1, PLEKHH2, PLEKHS1, PLET1, PLG, PLIN1, PLIN2, PLIN3, PLIN5, PLK3, PLLP, PLN, PLOD2, PLP1, PLP2, PLSCR1, PLTP, PLVAP, PLXDC2, PLXNA1, PLXNB1, PLXNB2, PMCH, PMEL, PMEPA1, PML, PMP22, PMPCB, PNCK, PNISR, PNLIP, PNLIPRP1
- PNLIPRP2, PNMA8A, PNMT, PNOC, PNPLA2, PNPLA3, PNPO, PODXL, POLD4, POMC, PON3, POPDC2, POSTN, POU1F1, POU2AF1, POU2F2, POU2F3, POU3F1, POU3F4, POU4F1, POU4F2, POU4F3, POU5F1, POU6F2, PPARA, PPARD, PPARG, PPARGC1A, PPBP, PPDPF, PPIB, PPIC, PPL, PPM1E, PPP1R14A, PPP1R14C, PPP1R14D, PPP1R17, PPP1R1B, PPP1R1C, PPP1R9A, PPP2R5B, PPP3R2, PPY, PQBP1, PRAP1, PRC1, PRDM1, PRDM12, PRDM14
- PRDM16, PRDM5, PRDX6, PREX1, PRF1, PRG2, PRG3, PRG4, PRKAA2, PRKAR2B, PRKCA, PRKCB, PRKCD, PRKCG, PRKCH, PRKCQ, PRKCZ, PRKG1, PRKX, PRL, PRLR, PRM1, PRM2, PRM3, PRMT2, PRMT8, PRND, PRNP, PROCR, PROK2, PROKR2, PROM1, PROS1, PROX1, PRPH, PRR15L, PRRG2, PRRG4, PRRX1, PRSS1, PRSS12, PRSS2, PRSS3, PRSS56, PRSS8, PRTN3, PRUNE2, PRX, PRXL2C, PSAP
- PSCA, PSD3, PSTPIP1, PTAFR, PTCH1, PTCRA, PTF1A, PTGDR2, PTGDS, PTGER2, PTGER3, PTGER4, PTGES, PTGFR, PTGIR, PTGIS, PTGR1, PTGS1, PTGS2, PTH, PTH1R, PTHLH, PTK2, PTK2B, PTN, PTPN11, PTPN22, PTPN3, PTPN4, PTPRA, PTPRB, PTPRC, PTPRCAP, PTPRE, PTPRJ, PTPRO, PTPRS, PTX3, PUM2, PVALB, PWWP3A, PXDC1, PXK, PXMP2, PXN, PYCARD, PYGM, PYGO2, PYY, Q00896
- Q02862, Q08731, Q32M21, Q3KNA1, Q3L180, Q3UG61, Q3US17, Q3UZZ6, Q45VN2, Q4KL71, Q5DU00, Q5G865, Q5G866, Q5UKY4, Q60651, Q60652, Q60654, Q60682, Q60854, Q62401, Q64016, Q64329, Q64444, Q6DFV6, Q6JHY2, Q6KAS7, Q6PZE0, Q70KL2, Q78JN3, Q80SW5, Q80TS5, Q80ZE3, Q8BG89, Q8BTE6, Q8BZ89, Q8C1N8, Q8C1P2, Q8C1T8, Q8CG16, Q8CI85, Q8CJ26, Q8CJ91, Q8CJC7, Q8K023, Q8K1T6, Q8K426, Q8K442, Q8K4K1, Q8VCA0, Q8VCT4
- Q8VD98, Q91WP6, Q91WW2, Q91WW4, Q91ZC6, Q91ZE5, Q91ZX1, Q920G3, Q99J94, Q99JB4, Q99MI6, Q99MV2, Q99N05, Q99N09, Q99N10, Q9CQK8, Q9CQS7, Q9D0T7, Q9D154, Q9D6N1, Q9DAC0, Q9DAN8, Q9DAR1, Q9DB38, Q9DCY0, Q9EP95, Q9EP96, Q9ERQ3, Q9JHY4, Q9JJL0, Q9JJP2, Q9JKE1, Q9JKF4, Q9QUK9, Q9QX15, Q9QXE4, Q9QYS9, Q9QZ15, Q9QZA0, Q9WU67, Q9WVL7, Q9WVT6, Q9Z0I6, Q9Z0S4, Q9Z2F2, QPCT, QSOX1, RAB11FIP2, RAB13, RAB15
- RAB20, RAB26, RAB27A, RAB27B, RAB30, RAB38, RAB3A, RAB3B, RAB3D, RAB7B, RABL2A, RABL2B, RAC2, RADIL, RAI14, RALGPS2, RAMP3, RAP1A, RAP1B, RAPGEF2, RAPGEF6, RARG, RARRES1, RARRES2, RASD1, RASGRF1, RASGRP2, RASGRP3, RASIP1, RASL11A, RASL12, RAX, RB1CC1, RBAKDN, RBFOX1, RBFOX3, RBM20, RBM24, RBM3, RBM38, RBP1, RBP2, RBP4, RBP7, RBPJ, RBPJL, RBPMS, RBPMS2, RCAN1, RCN3
- RCVRN, RD3, RD3L, RDH10, RDH12, REG3A, REG3G, REG4, REL, RELB, RELN, REM1, REP15, RERE, RESP18, RET, RETN, RETNLB, RETREG1, RFX2, RFX6, RGCC, RGMA, RGMB, RGS1, RGS10, RGS13, RGS16, RGS17, RGS18, RGS2, RGS3, RGS4, RGS5, RGS7BP, RHAG, RHBDD2, RHBG, RHCG, RHD, RHO, RHOB, RHOC, RHOH, RHPN1, RIC8B, RIIAD1, RIMBP2, RIMS1, RIMS3
- RIN1, RIPK2, RIPK3, RIPK4, RIT2, RLBP1, RLN1, RLN3, RNASE1, RNASE6, RND1, RND2, RND3, RNF121, RNF128, RNF138, RNF151, RNF152, RNF180, RNF182, RNF186, RNF220, RNF39, RNPC3, ROBO1, ROBO4, ROCK1, ROM1, ROPN1, ROPN1L, ROR1, RORA, RORB, RORC, RPL23A, RPP25L, RPRM, RPRML, RRAD, RSAD2, RSBN1L, RSPH1, RSPO1, RSPO3, RTKN2, RTN2, RTN4, RTP1, RTP2, RUFY2
- RUNX1, RUNX2, RUNX3, RUVBL1, RXRB, RXRG, RYR1, RYR2, S100A10, S100A13, S100A14, S100A16, S100A4, S100A5, S100A6, S100A8, S100A9, S100B, S100G, S1PR1, S1PR4, S1PR5, SAA2, SAA4, SACS, SAFB, SAFB2, SAG, SALL1, SALL3, SALL4, SAMD3, SAMD5, SAMSN1, SAT2, SATB1, SATB2, SBSN, SCAMP1, SCAPER, SCARA5, SCARB1, SCARF1, SCD, SCGB1A1, SCGB3A1, SCGB3A2, SCGN, SCIMP, SCIN
- SCN10A, SCN1A, SCN2B, SCN3A, SCN4B, SCN7A, SCN8A, SCN9A, SCNN1A, SCNN1B, SCNN1G, SCP2D1, SCRG1, SCRIB, SCRT1, SCT, SCTR, SCX, SDC1, SDC2, SDC3, SDSL, SEBOX, SEC14L3, SEC14L5, SEC16B, SEC23B, SEC24D, SEC61A1, SELE, SELENBP1, SELL, SELP, SELPLG, SEMA3B, SEMA3C, SEMA3D, SEMA3E, SEMA3G, SEMA4A, SEMA4D, SEMA5B, SEMA6D, SEMA7A, SEPTIN1, SEPTIN4, SEPTIN6, SEPTIN9, SERINC2, SERPINA5
- SERPINA6, SERPINB10, SERPINB5, SERPINB9, SERPINE1, SERPINE2, SERPINF1, SERPINF2, SERPING1, SERPINH1, SERPINI1, SERTM1, SEZ6L2, SFN, SFRP2, SFRP4, SFRP5, SFSWAP, SFTA2, SFTPA1, SFTPB, SFTPC, SFTPD, SFXN5, SGCE, SGIP1, SGK1, SGK2, SGK3, SGMS2, SGPL1, SGPP1, SH2D1A, SH2D2A, SH2D4A, SH3BGR, SH3BGRL, SH3BGRL2, SH3GL2, SH3GLB2, SH3RF2, SHANK2, SHBG, SHD, SHE, SHH, SHISA2, SHISA6, SHISA8, SHISA9
- SHOX2, SIAH2, SIGLEC1, SIK1, SIM1, SIRPA, SIRT1, SIRT3, SIRT7, SIT1, SIX1, SIX2, SIX3, SIX4, SIX6, SKAP1, SKI, SLA, SLAMF1, SLAMF6, SLAMF7, SLAMF8, SLAMF9, SLBP, SLC10A1, SLC10A2, SLC10A4, SLC11A1, SLC11A2, SLC12A1, SLC12A2, SLC12A3, SLC12A5, SLC12A6, SLC12A7, SLC13A1, SLC13A3, SLC13A4, SLC14A1, SLC14A2, SLC15A1, SLC15A3, SLC15A4, SLC16A1, SLC16A11, SLC16A2, SLC16A3, SLC16A7, SLC16A9, SLC17A1
- SLC17A3, SLC17A6, SLC17A7, SLC17A8, SLC17A9, SLC18A1, SLC18A2, SLC18A3, SLC19A1, SLC1A1, SLC1A2, SLC1A3, SLC1A5, SLC1A6, SLC22A1, SLC22A12, SLC22A13, SLC22A15, SLC22A3, SLC22A6, SLC22A7, SLC22A8, SLC23A1, SLC23A2, SLC23A3, SLC24A2, SLC24A3, SLC25A19, SLC25A28, SLC25A29, SLC25A31, SLC25A36, SLC25A37, SLC25A38, SLC25A39, SLC25A46, SLC25A47, SLC25A48, SLC26A11, SLC26A2, SLC26A3, SLC26A4, SLC26A7, SLC26A8, SLC28A1, SLC28A2, SLC29A1, SLC29A4, SLC2A1, SLC2A12
- SLC2A2, SLC2A3, SLC2A4, SLC2A5, SLC2A9, SLC30A10, SLC30A2, SLC30A8, SLC30A9, SLC31A1, SLC31A2, SLC32A1, SLC34A1, SLC34A2, SLC35D3, SLC35F1, SLC36A1, SLC36A2, SLC36A4, SLC37A2, SLC38A11, SLC38A3, SLC38A5, SLC39A11, SLC39A12, SLC39A14, SLC39A5, SLC3A1, SLC40A1, SLC43A2, SLC45A2, SLC45A3, SLC46A2, SLC47A1, SLC4A1, SLC4A10, SLC4A2, SLC4A4, SLC4A5, SLC4A8, SLC51A, SLC51B, SLC5A1, SLC5A12, SLC5A2, SLC5A7, SLC5A8, SLC6A1, SLC6A11, SLC6A13
- SLC6A16, SLC6A17, SLC6A18, SLC6A19, SLC6A2, SLC6A3, SLC6A4, SLC6A5, SLC6A6, SLC6A9, SLC7A10, SLC7A13, SLC7A14, SLC7A5, SLC7A7, SLC7A9, SLC8A1, SLC9A4, SLC9A7, SLC9A8, SLC9B2, SLCO1C1, SLCO2B1, SLFNL1, SLIT1, SLITRK2, SLITRK5, SLITRK6, SLK, SLN, SLPI, SLURP1, SMAD1, SMAD2, SMAD3, SMAD4, SMAD5, SMAD6, SMAD9, SMAP2, SMARCA1, SMARCA5, SMARCD3, SMC1B, SMCP, SMIM18, SMIM24, SMIM3, SMO, SMOC1
- SMOC2, SMOX, SMPD1, SMPX, SMTN, SNAP25, SNAPIN, SNCA, SNCAIP, SNCG, SNED1, SNHG11, SNHG18, SNPH, SNX10, SNX16, SNX20, SNX21, SOAT1, SOCS1, SOCS2, SOCS3, SOD3, SOHLH1, SORBS2, SORD, SORL1, SOST, SOSTDC1, SOX1, SOX10, SOX11, SOX15, SOX18, SOX2, SOX3, SOX5, SOX6, SOX7, SOX8, SOX9, SP100, SP140, SP7, SP8, SP9, SPA17, SPAG4, SPAG6, SPARC
- SPARCL1, SPATA18, SPATA19, SPATA20, SPATA24, SPATA3, SPATA33, SPATA4, SPATA46, SPC25, SPCS3, SPDEF, SPEF2, SPEG, SPHK1, SPI1, SPIB, SPIC, SPINK1, SPINK2, SPINK4, SPINK8, SPN, SPNS2, SPOCK1, SPOCK3, SPON2, SPP1, SPRED1, SPRR1A, SPRR1B, SPRY1, SPSB1, SPTBN1, SPTSSB, SPTY2D1, SPZ1, SRD5A2, SRGAP1, SRGAP3, SRGN, SRPX, SRR, SRRM3, SRSF4, SRXN1, SSPN, SSPOP, SSR4, SST
- SSTR1, SSTR2, ST14, ST18, ST3GAL1, ST3GAL5, ST6GAL1, ST6GALNAC3, ST6GALNAC4, ST6GALNAC5, ST8SIA3, STAB1, STAB2, STAG3, STAP1, STAR, STARD13, STARD5, STAT1, STAT3, STAT6, STC1, STC2, STEAP4, STIM1, STIM2, STING1, STK32B, STK40, STMN1, STMN2, STOM, STOML1, STOML3, STRA8, STRIP2, STRN, STX11, STX1A, STX3, STXBP5, STXBP6, STYK1, SUCNR1, SULF1, SULT1A1, SULT1C2, SULT1E1, SUMO2, SURF1
- SUSD3, SV2B, SWAP70, SYAP1, SYCN, SYCP1, SYCP2, SYCP3, SYK, SYN1, SYNE1, SYNM, SYNPO, SYNPR, SYP, SYT1, SYT13, SYT16, SYT2, SYT3, SYT5, SYT7, SYTL2, TAC1, TACC3, TACR1, TACSTD2, TAF7, TAF7L, TAF8, TAFA1, TAFA5, TAGAP, TAGLN, TAL1, TAMALIN, TAS1R1, TAS1R2, TAS1R3, TAT, TBC1D10C, TBCK, TBR1, TBRG1, TBX1, TBX18, TBX20, TBX21, TBX3, TBX4
- TBXAS1, TBXT, TCAP, TCEAL1, TCEAL3, TCEAL5, TCEAL6, TCF15, TCF21, TCF4, TCF7, TCF7L1, TCIRG1, TCP11, TDRD5, TEAD1, TEC, TEK, TEKT1, TEKT4, TENM1, TERF1, TERT, TESC, TET2, TEX101, TEX15, TEX35, TFAP2A, TFAP2C, TFCP2L1, TFE3, TFEB, TFF1, TFF2, TFF3, TFR2, TFRC, TG, TGFA, TGFB1, TGFB2, TGFBI, TGFBR1, TGFBR2, TGFBR3, TGIF1, TGM1, TGM5, TH
- THBD, THBS1, THBS2, THBS4, THEM4, THEM6, THRA, THRB, THRSP, THSD1, THSD4, THSD7A, THY1, TIAM2, TIE1, TIMD4, TIMELESS, TIMP1, TIMP3, TKFC, TLN2, TLR1, TLR2, TLR3, TLR4, TLR5, TLR6, TLR7, TLR9, TLX2, TM4SF1, TM4SF20, TM4SF4, TM4SF5, TM6SF2, TM7SF2, TMC4, TMCC2, TMCO2, TMCO5A, TMEM100, TMEM106A, TMEM107, TMEM117, TMEM119, TMEM125, TMEM130, TMEM132D, TMEM14A, TMEM156
- TMEM163, TMEM170B, TMEM178A, TMEM179, TMEM184A, TMEM184B, TMEM191C, TMEM207, TMEM212, TMEM213, TMEM229A, TMEM247, TMEM26, TMEM278, TMEM45B, TMEM50B, TMEM52B, TMEM53, TMEM59L, TMEM63A, TMEM86A, TMEM91, TMEM97, TMEM98, TMOD4, TMPRSS2, TMTC1, TMTC2, TMTC4, TNC, TNF, TNFAIP2, TNFAIP3, TNFAIP6, TNFAIP8L3, TNFRSF11A, TNFRSF11B, TNFRSF12A, TNFRSF13B, TNFRSF13C, TNFRSF14, TNFRSF17, TNFRSF18, TNFRSF19, TNFRSF1A, TNFRSF1B, TNFRSF21, TNFRSF4, TNFRSF8, TNFRSF9
- TNFSF10, TNFSF11, TNFSF13B, TNFSF14, TNFSF4, TNFSF8, TNNC1, TNNC2, TNNI1, TNNI2, TNNI3, TNNT1, TNNT2, TNNT3, TNP1, TNP2, TNR, TNS1, TNS2, TNXB, TOB1, TOLLIP, TOP2A, TOX, TOX2, TOX3, TPBG, TPH1, TPH2, TPM1, TPM2, TPM4, TPO, TPPP2, TPSAB1, TPSB2, TPSG1, TRAC, TRADD, TRAF1, TRAF3IP1, TRAF4, TRAF6, TRANK1, TRBC1, TRBC2, TRDC, TRDD1, TRDJ1, TRDN
- TRDV1, TRDV3, TREH, TREM1, TREM2, TREML1, TREML2, TREML4, TRGJ1, TRGV2, TRH, TRHDE, TRIB2, TRIL, TRIM25, TRIM28, TRIM29, TRIM32, TRIM44, TRIM47, TRIM6, TRIM63, TRIM66, TRIM71, TRIM9, TRIO, TRIP10, TRIP11, TRIP4, TRNP1, TRO, TROAP, TRPA1, TRPC6, TRPM1, TRPM5, TRPM6, TRPM7, TRPM8, TRPV1, TRPV4, TRPV5, TSACC, TSC22D2, TSHB, TSHR, TSHZ1, TSKS, TSLP, TSPAN1
- TSPAN15, TSPAN33, TSPAN8, TSPAN9, TSPO, TSPO2, TSSK1B, TSSK2, TSSK3, TSSK6, TST, TSTD1, TTBK2, TTC21A, TTC21B, TTC36, TTC5, TTC9, TTF1, TTLL1, TTLL3, TTN, TTPA, TTR, TUB, TUBA1B, TUBB, TUBB1, TUBB3, TUBB4A, TUBB4B, TULP2, TULP3, TULP4, TWIST2, TWSG1, TXK, TXLNB, TXNDC11, TXNDC8, TXNIP, TYMP, TYMS, TYR, TYRO3, TYROBP, TYRP1, UBB, UBD, UBE2C
- UBE2O, UCP1, UCP2, UCP3, UFL1, UGT1A1, UGT1A8, UMOD, UMODL1, UNC13A, UNC13B, UNC5B, UNC93A, UPB1, UPK1A, UPK1B, UPK2, UPK3A, UPK3B, UROC1, UROD, USE1, USHBP1, USP18, UTF1, UXT, V9GXK1, VAMP1, VAMP2, VAMP5, VASN, VAV1, VCAM1, VCAN, VCL, VDR, VEGFA, VEGFC, VEZT, VGF, VGLL3, VIL1, VIM, VIP, VIT, VLDLR, VNN1, VPREB1, VPREB3, VPS51
- VSIG2, VSIG4, VSNL1, VSTM2B, VSTM2L, VSX2, VTCN1, VTN, VWA1, VWA5A, VWA5B2, VWF, WASHC1, WBP1L, WDFY1, WDR5, WDR54, WFDC1, WFDC2, WFIKKN2, WIF1, WIPF1, WNK1, WNK4, WNT2, WNT2B, WNT3, WNT5A, WNT5B, WNT6, WNT7B, WNT9B, WRAP73, WRN, WSB2, WT1, WTAP, WWP2, XCL1, XCR1, XDH, XYLB, YAP1, YDJC, YWHAZ, YY2, ZAR1, ZBED4, ZBP1, ZBTB16
- ZBTB32, ZBTB44, ZBTB46, ZBTB7A, ZBTB8A, ZC3H7A, ZCCHC12, ZCCHC7, ZDBF2, ZDHHC13, ZDHHC17, ZDHHC2, ZDHHC22, ZDHHC9, ZEB2, ZFAT, ZFP36L2, ZFP42, ZFP91, ZFPM2, ZFX, ZG16, ZHX2, ZIC1, ZIC2, ZIC3, ZIC4, ZIM3, ZMYND10, ZMYND11, ZMYND19, ZNF445, ZNRF4, ZPBP2, ZRSR2P1, ZSCAN10